RHEA:33823: 3-(4-hydroxycyclohex-2-en-1-ylidene)pyruvate + NADH + H(+) = tetrahydro-4-hydroxyphenylpyruvate + NAD(+)

Participants:
- 3-(4-hydroxycyclohex-2-en-1-ylidene)pyruvate: CHEBI:64789; formula C9H9O4, charge -1; SMILES O=C([O-])C(=O)C=C1C=CC(O)CC1
- NADH [NADH(2−)]: CHEBI:57945; formula C21H27N7O14P2, charge -2; SMILES NC(=O)C1=CN([C@@H]2O[C@H](COP(=O)([O-])OP(=O)([O-])OC[C@H]3O[C@@H](n4cnc5c(N)ncnc54)[C@H](O)[C@@H]3O)[C@@H](O)[C@H]2O)C=CC1
- H(+) [hydron]: CHEBI:15378; formula H, charge 1; SMILES [H+]
- tetrahydro-4-hydroxyphenylpyruvate: CHEBI:64790; formula C9H11O4, charge -1; SMILES O=C([O-])C(=O)CC1C=CC(O)CC1
- NAD(+) [NAD(1−)]: CHEBI:57540; formula C21H26N7O14P2, charge -1; SMILES NC(=O)c1ccc[n+]([C@@H]2O[C@H](COP(=O)([O-])OP(=O)([O-])OC[C@H]3O[C@@H](n4cnc5c(N)ncnc54)[C@H](O)[C@@H]3O)[C@@H](O)[C@H]2O)c1
Reaction SMILES (left to right): [H]C(C(=O)C(=O)[O-])=C1C=CC(O)CC1.NC(=O)C1=CN([C@@H]2O[C@H](COP(=O)([O-])OP(=O)([O-])OC[C@H]3O[C@@H](N4C=NC5=C4N=CN=C5N)[C@H](O)[C@@H]3O)[C@@H](O)[C@H]2O)C=CC1.[H+]>>O=C([O-])C(=O)CC1C=CC(O)CC1.NC(=O)C1=CC=C[N+]([C@@H]2O[C@H](COP(=O)([O-])OP(=O)([O-])OC[C@H]3O[C@@H](N4C=NC5=C4N=CN=C5N)[C@H](O)[C@@H]3O)[C@@H](O)[C@H]2O)=C1
Status: approved, chemically balanced.

Literature: PMID:20052993
